butanoate metabolism|pyruvate metabolism in Clostridium acetobutylicum ATCC 824
Subsystem of OptFlux repository model iCAC490, a genome-scale metabolic model of Clostridium acetobutylicum ATCC 824. It holds 1 reaction and 1 gene.

- Acetyl-CoA + Formate ⇌ CoA + Pyruvate in the cytoplasm. Acetyl-CoA:formate C-acetyltransferase (EC 2.3.1.54), encoded by CAC0980.